Trigeminal nerve activation leads to Increased CGRP, neuronal release of CGRP
Key event relationship 1578, AOP-Wiki
Upstream event: Trigeminal nerve activation
Downstream event: Increased CGRP, neuronal release of CGRP

Part of:
- Volatile Organic Chemicals Activate TRPA1 Receptor to Induce Sensory Pulmonary Irritation (AOP 196)